Organism: Homo sapiens
Type: enzyme
EC: 3.4.21.38
Location: Secreted
General function: Involved in serine-type endopeptidase activity
Specific function: Factor XII is a serum glycoprotein that participates in the initiation of blood coagulation, fibrinolysis, and the generation of bradykinin and angiotensin. Prekallikrein is cleaved by factor XII to form kallikrein, which then cleaves factor XII first to alpha-factor XIIa and then trypsin cleaves it to beta- factor XIIa. Alpha-factor XIIa activates factor XI to factor XIa
Domains: Trypsin (PF00089), Kringle (PF00051), EGF (PF00008), fn2 (PF00040), fn1 (PF00039)

## Pathways
Acenocoumarol Action Pathway (SMP00269); Alteplase Action Pathway (SMP00280); Aminocaproic Acid Action Pathway (SMP00286); Anistreplase Action Pathway (SMP00281); Aprotinin Action Pathway (SMP00288); Ardeparin Action Pathway (SMP00275); Argatroban Action Pathway (SMP00276); Bivalirudin Action Pathway (SMP00277); Coagulation (SMP00586); Dicoumarol Action Pathway (SMP00656); Dicumarol Action Pathway (SMP00270); Enoxaparin Action Pathway (SMP00272); Fondaparinux Action Pathway (SMP00273); Heparin Action Pathway (SMP00274); Lepirudin Action Pathway (SMP00278); Phenindione Action Pathway (SMP00655); Phenprocoumon Action Pathway (SMP00271); Reteplase Action Pathway (SMP00285); Streptokinase Action Pathway (SMP00282); Tenecteplase Action Pathway (SMP00283); Tranexamic Acid Action Pathway (SMP00287); Urokinase Action Pathway (SMP00284); Warfarin Action Pathway (SMP00268); Ximelagatran Action Pathway (SMP00279)

## Associated metabolites
Bradykinin

## Gene Ontology
Component: extracellular region; extracellular region part; extracellular space
Function: catalytic activity; hydrolase activity; peptidase activity; peptidase activity, acting on l-amino acid peptides; endopeptidase activity; serine-type endopeptidase activity
Process: metabolic process; macromolecule metabolic process; protein metabolic process; proteolysis

## References
PMID 16335952, PMID 14760718, PMID 1544894, PMID 2888762, PMID 3754331, PMID 3877053, PMID 3011063, PMID 3886654, PMID 6604055, PMID 8528215, PMID 2882793, PMID 2510163, PMID 8049433, PMID 9354665, PMID 10361128, PMID 11776307, PMID 15205584, PMID 15617741, PMID 16638441, PMID 17186468

Protein: Coagulation factor XII (gene F12, UniProt P00748, HMDBP02054, locus 5q33-qter); also called Beta-factor XIIa part 1, Beta-factor XIIa part 2, Coagulation factor XIIa heavy chain, Coagulation factor XIIa light chain, HAF, Hageman factor